# UDP-glucuronate 4-epimerase
KEGG ortholog K08679
Symbol: GAE, cap1J
EC: 5.1.3.6

Reactions catalysed
* UDP-glucuronate <=> UDP-D-galacturonate (R01385)

Pathways
* Ascorbate and aldarate metabolism (map00053)
* Amino sugar and nucleotide sugar metabolism (map00520)
* Metabolic pathways (map01100)
* Biosynthesis of cofactors (map01240)
* Biosynthesis of nucleotide sugars (map01250)

Modules
* UDP-GlcA/GalA biosynthesis, UDP-Glc => UDP-GlcA => UDP-GalA (M00999)

Functional classification
* Enzymes > 5. Isomerases > 5.1  Racemases and epimerases > 5.1.3  Acting on carbohydrates and derivatives > 5.1.3.6  UDP-glucuronate 4-epimerase

Genes in model organisms
* Arabidopsis thaliana (thale cress): GAE2, GAE4, GAE6, GAE3, GAE5, GAE1
* Oryza sativa japonica (Japanese rice): 4330975, 4332258, 4340350, 4346094, 4347499

Cross-references
* COG: COG0451
* GO: 0050378

References
* Molhoj M et al. The biosynthesis of D-Galacturonate in plants. functional cloning and characterization of a membrane-anchored UDP-D-Glucuronate 4-epimerase from Arabidopsis. Plant Physiol 135:1221-30 (2004) doi:10.1104/pp.104.043745
* Gu X and Bar-Peled M. The biosynthesis of UDP-galacturonic acid in plants. Functional cloning and characterization of Arabidopsis UDP-D-glucuronic acid 4-epimerase. Plant Physiol 136:4256-64 (2004) doi:10.1104/pp.104.052365
